goniothalamin
Homo sapiens, Comparative Toxicogenomics Database, MeSH C103280

Goniothalamin results in decreased expression of protein:
- BAX, BCL2, NOS1, NOS3, RELA, TNFRSF1A (PMID 18771661)

Goniothalamin results in decreased expression of mRNA:
- CCNB1, CCNB2, CCND1, CDK1, CDK2, CDK4 (PMID 26522230)

Goniothalamin results in increased cleavage of protein:
- CASP3, CASP8, CASP9 (PMID 21810437)
- ANXA3, PARP1 (PMID 18771661)

Goniothalamin results in increased activity of protein:
- CASP3, CASP9 (PMID 20498002)
- PMAIP1, TP53 (PMID 21810437)
- CASP2 (PMID 20026395)

Goniothalamin results in increased expression of mRNA:
- CDKN1A, CDKN1C, GADD45A (PMID 26522230)
- PMAIP1 (PMID 21810437)

Goniothalamin results in increased expression of protein:
- MDM2, TP53 (PMID 20498002)
- PMAIP1 (PMID 21810437)

Goniothalamin results in increased localization of protein:
- PMAIP1, TP53 (PMID 21810437)

Goniothalamin affects the localization of protein:
- CYCS (PMID 20498002)

Goniothalamin results in decreased susceptibility to protein:
- TNF (PMID 23845509)

Interactions in context:
- goniothalamin inhibits the reaction [TNF protein results in increased expression of and results in increased secretion of CXCL8 protein] (PMID 23845509)
- goniothalamin affects the localization of [NFKB1 protein binds to RELA protein] (PMID 23845509)
- pifithrin inhibits the reaction [goniothalamin results in increased cleavage of PARP1 protein] (PMID 21810437)
- TP53 mutant form inhibits the reaction [goniothalamin results in increased cleavage of PARP1 protein] (PMID 21810437)
- pifithrin inhibits the reaction [goniothalamin results in increased expression of PMAIP1 protein] (PMID 21810437)
- TP53 mutant form inhibits the reaction [goniothalamin results in increased expression of PMAIP1 mRNA] (PMID 21810437)
- TP53 mutant form inhibits the reaction [goniothalamin results in increased expression of PMAIP1 protein] (PMID 21810437)
- goniothalamin results in increased phosphorylation of and results in increased expression of TP53 protein (PMID 21810437)
- pifithrin inhibits the reaction [goniothalamin results in increased phosphorylation of and results in increased expression of TP53 protein] (PMID 21810437)

Effects on cell and tissue processes:
- goniothalamin results in increased negative regulation of mitotic cell cycle, in MCF-7 Cells (PMID 26522230)
- goniothalamin results in increased negative regulation of mitotic cell cycle, in Mammary Glands, Human, Epithelial Cells, Cell Line (PMID 26522230)
- goniothalamin affects negative regulation of NIK/NF-kappaB signaling, in Cell Line (PMID 23845509)
- goniothalamin affects positive regulation of apoptotic process, in Jurkat Cells (PMID 23845509)
- goniothalamin affects positive regulation of apoptotic process, in K562 Cells (PMID 23845509)
- goniothalamin results in increased positive regulation of apoptotic process, in Mammary Glands, Human, Epithelial Cells, Cell Line (PMID 26522230)
- goniothalamin results in decreased positive regulation of cell population proliferation, in MCF-7 Cells (PMID 26522230)
- goniothalamin results in decreased positive regulation of cell population proliferation, in Mammary Glands, Human, Epithelial Cells, Cell Line (PMID 26522230)
- goniothalamin inhibits the reaction [TNF protein affects positive regulation of I-kappaB kinase/NF-kappaB signaling], in Jurkat Cells (PMID 23845509)
- goniothalamin inhibits the reaction [TNF protein affects positive regulation of I-kappaB kinase/NF-kappaB signaling], in K562 Cells (PMID 23845509)
- goniothalamin affects positive regulation of proteasomal protein catabolic process, in Cell Line, Tumor (PMID 23845509)
